Caption: Nonradioactive in situ hybridization analysis of RDH4 expression in mouse embryos during gd 10 and 11. (A) Sagittal section of a gd 10 embryo, at the level of the heart, showing expression of RDH4 in the alar plate of the spinal cord. (B) Section, parallel to that of A, hybridized with a sense probe showing absence of staining, thus verifying the specificity of the in situ hybridization technique. (C) Transverse section of a gd 11 embryo, at the level of the genital ridge, showing the expression of RDH4 in myotome and migrating muscle progenitor cells in the body wall. Expression also was seen in cells of the genital ridge, spinal ganglion, and the liver. (D) Sagittal section of a gd 11 embryo showing expression of RDH4 in the basal cells of the neuroepithelium of the mesencephalic flexure, and in collections of cells in the pons. (E) Frontal section of a gd 11 embryo, showing expression of RDH4 in the retina and lens, and also in the neural crest-derived cells of the anterior eye segment. (F) Frontal section of a gd 11 embryo, showing a dorso-ventral gradient of expression of RDH4 in the mesencephalon and a distinct expression in the floor plate. (G) Section through the hind part (just behind the hind limb) of a gd 11 embryo showing strongly stained cells in the spinal cord and notochord, and in the cells of the dermomyotome in a pattern consistent with an expression in a myogenetic cell lineage. Note the lack of expression in the sclerotome. ap, Alar plate; bp, basal plate; cp, neural crest-derived corneal precursor mesenchyme; dm, dermomyotome; fp, floor plate; l, liver; m, myocytes; mf, mesencephalic flexure; my, myotome; pe, pigment epithelium; p, pons; n, notochord; r, retina; s, sclerotome; sc, spinal cord; sg, spinal ganglia; gr, genital ridge. Original magnifications were ×80 (A–E and G) and ×40 (F).
Paper: The identification of a 9-cis retinol dehydrogenase in the mouse embryo reveals a pathway for synthesis of 9-cis retinoic acid. Anna Romert, et al. Proc Natl Acad Sci U S A. 1998 Apr 14;95(8):4404-4409. PMC22501, F4
Pathway figure: Nonradioactive in situ hybridization analysis of RDH4 expression in mouse embryos during gd 10 and 11
